Organism: Homo sapiens

Steps, following the curated links (steps without a link are placed after those that make their inputs):

1. Association of APOBEC3G with single-stranded region of forming HIV-1 minus strand
Equation: RTC with minus sssDNA:tRNA primer:RNA template + APOBEC3G → APOBEC3G:RTC with minus sssDNA:tRNA primer:RNA template
Takes place in: cytosol
In the target cell, HIV-1-associated APOBEC3G binds to the HIV-1 reverse transcript minus strand and catalyzes the deamination of cytidines in a specific dinucleotide context (e.g., dCC). In contrast, APOBEC3F and APOBEC3B display a preference for dTC.
Where:
  RTC with minus sssDNA:tRNA primer:RNA template = complex of VPU (P05919) protein, REV (P04618) protein, p6 protein, 2 IN (Integrase) (P04585) protein (gag-pol), RT, VPR, minus sssDNA:RNA template:tRNA primer, PPIA, MA, VIF (P69723) protein
  p6 protein = any of p6 (P04585) protein (gag-pol), p6 (P04591) protein (gag)
  RT = complex of Reverse transcriptase/ribonuclease H (gag-pol), p51 (RT) (gag-pol)
  minus sssDNA:RNA template:tRNA primer = complex of tRNA-Lysine3, minus sssDNA, HIV-1 RNA template (EMBL:AF033819)
  MA = any of MA (P04591) protein (gag), MA (P04585) protein (gag-pol)
  APOBEC3G = any of APOBEC3G-3, APOBEC3G
  APOBEC3G:RTC with minus sssDNA:tRNA primer:RNA template = complex of RTC with minus sssDNA:tRNA primer:RNA template, APOBEC3G
References, PMID: 15098018
Leads to: step 2

2. Deamination of C residues during synthesis of HIV-1 reverse transcript minus-strand
Equation: H2O + APOBEC3G:RTC with minus sssDNA:tRNA primer:RNA template → APOBEC3G:RTC with deaminated minus sssDNA:tRNA primer:RNA template + NH3
Takes place in: cytosol
Catalysed by: APOBEC3G, dCTP deaminase activity (EC 3.5.4.13)
During reverse transcription, APOBEC3G-mediated minus-strand deamination occurs within a CC dinucleotide context over the entire length of the HIV-1 genome (Yu et al., 2004).
The polypurine tract is essential for plus strand synthesis and is located at the 3' end of the retroviral genome. HIV-1 encodes an additional central polypurine tract located in the middle of the genome which also serves as primer for plus strand synthesis.
Deamination of the minus strand continues throughout its synthesis with the frequency of deamination events increasing from the 5' to 3' regions. A 400bp region downstream of the central polypurine tract seems to be protected from deamination (Wurtzer et al., 2006)
Where:
  APOBEC3G:RTC with deaminated minus sssDNA:tRNA primer:RNA template = complex of APOBEC3G, RTC with minus sssDNA containing deaminated C residues:tRNA primer:RNA template
  RTC with minus sssDNA containing deaminated C residues:tRNA primer:RNA template = complex of VPU (P05919) protein, REV (P04618) protein, p6 protein, 2 IN (Integrase) (P04585) protein (gag-pol), RT, minus sssDNA containing deaminated C residues:RNA template:tRNA primer, VPR, PPIA, MA, VIF (P69723) protein
  minus sssDNA containing deaminated C residues:RNA template:tRNA primer = complex of tRNA-Lysine3, HIV-1 RNA template (EMBL:AF033819), minus sssDNA containing deaminated C residues
References, PMID: 12808465, 16537639, 15098018

3. Association of APOBEC3G with Gag
Equation: APOBEC3G + IN bound to sticky 3' ends of viral DNA in PIC → APOBEC3G:HIV-1PIC
Takes place in: cytosol
Inhibited by: Vif:APOBEC3G complex
APOBEC3G is incorporated into virus particles through its association with components of the viral RNA packaging machinery. It binds to the nucleocapsid portion of Gag (NC), a region of the polyprotein that associates with genomic RNA and functions in RNA encapsidation.
Where:
  IN bound to sticky 3' ends of viral DNA in PIC = complex of VPU (P05919) protein, REV (P04618) protein, p6 protein, VPR, MA, BANF1, HMGA1, PSIP1, IN bound to sticky 3' ends of viral DNA, VIF (P69723) protein
  IN bound to sticky 3' ends of viral DNA = complex of 2 IN (Integrase) (P04585) protein (gag-pol), viral DNA with 3' sticky ends
  viral DNA with 3' sticky ends = complex of viral minus strand DNA with sticky 3' end, viral plus strand DNA with sticky 3' end
  APOBEC3G:HIV-1PIC = complex of APOBEC3G, IN bound to sticky 3' ends of viral DNA in PIC
  Vif:APOBEC3G complex = complex of APOBEC3G, VIF (P69723) protein
References, PMID: 15464836, 15479846

Participating genes (5): APOBEC3G, BANF1, HMGA1, PPIA, PSIP1
HIV-1 M:B_HXB2R genes: gag, gag-pol, rev, vif, vpr, vpu
Human immunodeficiency virus 1 genes: EMBL:AF033819

Pathway: APOBEC3G mediated resistance to HIV-1 infection
Reactome R-HSA-180689

Parent pathway: Host Interactions of HIV factors

Representatives of the apolipoprotein B mRNA editing enzyme catalytic polypeptide 3 (APOBEC3) family provide innate resistance to exogeneous and endogenous retroviruses (see Cullen 2006 for a recent review). Humans and other primates encode a cluster of seven different cytidine deaminases with APOBEC3G, APOBEC3F and APOBEC3B having some anti HIV-1 activity. Our understanding is most complete for APOBEC3G which has been described first and the reactions described herein will focus on this representative enzyme.
APOBEC3G is a cytoplasmic protein which strongly restricts replication of Vif deficient HIV-1 (Sheehy 2002). It is expressed in cell populations that are susceptible to HIV infection (e.g., T-lymphocytes and macrophages). In the producer cell, APOBEC3G is incorporated into budding HIV-1 particles through an interaction with HIV-1 gag nucleocapsid (NC) protein in a RNA-dependent fashion.
Within the newly infected cell (= target cell), virus-associated APOBEC3G regulates the infectivity of HIV-1 by deaminating cytidine to uracil in the minus-strand viral DNA intermediate during reverse transcription. Deamination results in the induction of G-to-A hypermutations in the plus-strand viral DNA which subsequently can either be integrated as a non-functional provirus or degraded before integration.
References, PMID: 16414984, 15152192, 15098018, 12167863